Causal activity model. Organism: Homo sapiens.

1. growth factor activity, enabled by PSPN [direct assay: PMID 11116144]
   input: GFRA4 [PMID 11116144]
   occurs in: extracellular region [PMID 9491986]
   part of: glial cell-derived neurotrophic factor receptor signaling pathway [PMID 11116144]
   directly positively regulates (+) step 2 (GFRA4 glial cell-derived neurotrophic factor receptor activity) [direct assay: PMID 31535977, PMID 38092039]

2. glial cell-derived neurotrophic factor receptor activity, enabled by GFRA4 [direct assay: PMID 11116144]
   input: RET [PMID 11116144]
   occurs in: plasma membrane [PMID 11116144]
   part of: glial cell-derived neurotrophic factor receptor signaling pathway [PMID 11116144]
   directly positively regulates (+) step 3 (RET transmembrane receptor protein tyrosine kinase activity) [direct assay: PMID 31535977]

3. transmembrane receptor protein tyrosine kinase activity, enabled by RET [direct assay: PMID 31535977]
   occurs in: plasma membrane [PMID 19823924, PMID 28953886]
   part of: glial cell-derived neurotrophic factor receptor signaling pathway [PMID 31535977]

Gene products: GFRA4, PSPN, RET

Model: The PSPN-GFRA4 signaling pathway (Human).